BioModels BIOMD0000000835, file MODEL1403250000_urn.xml: Rao2014 - Fatty acid beta-oxidation (reduced model) (part 2 of 3)

Publication: PMID 23966849

This represents the reduced version of the "time course model" of Van Eunen et al (2013): Biochemical competition makes fatty-acid beta-oxidation vulnerable to substrate overload. The SBML was created from that of the original model and produces identical results when a time-course of 25 mins is run in COPASI
Publication: A model reduction method for biochemical reaction networks. | Rao S, van der Schaft A, van Eunen K, Bakker BM, Jayawardhana B. | BMC Syst Biol 2014; 8: 52 , 1/ 2014 , Volume 8 , pages: 52 , PubMed ID: 24885656 | 1Systems Biology Center for Energy Metabolism and Ageing, University of Groningen, ERIBA, Antonius Deusinglaan 1 9713 AV Groningen, Netherlands 2Johann Bernoulli Institute for Mathematics and Computer Science, University of Groningen, P.O. Box 407, 9700 AK Groningen, Netherlands 3Department of Pediatrics, Center for Liver, Digestive and Metabolic Diseases, University Medical Center Groningen, University of Groningen, Hanzeplein 1, 9713 GZ, Groningen, Netherlands 4Institute of Technology and Management, Nijenborgh 4, University of Groningen, 9747 AG Groningen, Netherlands | BACKGROUND: In this paper we propose a model reduction method for biochemical reaction networks governed by a variety of reversible and irreversible enzyme kinetic rate laws, including reversible Michaelis-Menten and Hill kinetics. The method proceeds by a stepwise reduction in the number of complexes, defined as the left and right-hand sides of the reactions in the network. It is based on the Kron reduction of the weighted Laplacian matrix, which describes the graph structure of the complexes and reactions in the network. It does not rely on prior knowledge of the dynamic behaviour of the network and hence can be automated, as we demonstrate. The reduced network has fewer complexes, reactions, variables and parameters as compared to the original network, and yet the behaviour of a preselected set of significant metabolites in the reduced network resembles that of the original network. Moreover the reduced network largely retains the structure and kinetics of the original model. RESULTS: We apply our method to a yeast glycolysis model and a rat liver fatty acid beta-oxidation model. When the number of state variables in the yeast model is reduced from 12 to 7, the difference between metabolite concentrations in the reduced and the full model, averaged over time and species, is only 8%. Likewise, when the number of state variables in the rat-liver beta-oxidation model is reduced from 42 to 29, the difference between the reduced model and the full model is 7.5%. CONCLUSIONS: The method has improved our understanding of the dynamics of the two networks. We found that, contrary to the general disposition, the first few metabolites which were deleted from the network during our stepwise reduction approach, are not those with the shortest convergence times. It shows that our reduction approach performs differently from other approaches that are based on time-scale separation. The method can be used to facilitate fitting of the parameters or to embed a detailed model of interest in a more coarse-grained yet realistic environment.

29. vmckatC4: C4AcetoacylCoAMAT <=> 2 AcetylCoAMAT
   modifiers: C16KetoacylCoAMAT (lowers the rate), C14KetoacylCoAMAT (lowers the rate), C12KetoacylCoAMAT (lowers the rate), C10KetoacylCoAMAT (lowers the rate), C8KetoacylCoAMAT (lowers the rate), C6KetoacylCoAMAT (lowers the rate), CoAMAT (raises the rate), C4AcylCoAMAT (lowers the rate), C16AcylCoAMAT (lowers the rate), C14AcylCoAMAT (lowers the rate), C12AcylCoAMAT (lowers the rate), C10AcylCoAMAT (lowers the rate), C8AcylCoAMAT (lowers the rate), C6AcylCoAMAT (lowers the rate), AcetylCoAMAT, C4AcetoacylCoAMAT
   rate = VMAT * function_4_vmckatC4_1(AcetylCoAMAT, C10AcylCoAMAT, C10KetoacylCoAMAT, C12AcylCoAMAT, C12KetoacylCoAMAT, C14AcylCoAMAT, C14KetoacylCoAMAT, C16AcylCoAMAT, C16KetoacylCoAMAT, C4AcetoacylCoAMAT, C4AcylCoAMAT, C6AcylCoAMAT, C6KetoacylCoAMAT, C8AcylCoAMAT, C8KetoacylCoAMAT, CoAMAT, Keqmckat, KmmckatAcetylCoAMAT, KmmckatC10AcylCoAMAT, KmmckatC10KetoacylCoAMAT, KmmckatC12AcylCoAMAT, KmmckatC12KetoacylCoAMAT, KmmckatC14AcylCoAMAT, KmmckatC14KetoacylCoAMAT, KmmckatC16AcylCoAMAT, KmmckatC16KetoacylCoAMAT, KmmckatC4AcetoacylCoAMAT, KmmckatC4AcylCoAMAT, KmmckatC6AcylCoAMAT, KmmckatC6KetoacylCoAMAT, KmmckatC8AcylCoAMAT, KmmckatC8KetoacylCoAMAT, KmmckatCoAMAT, VMAT, Vmckat, sfmckatC4)
   with sfmckatC4 = 0.49
30. vmtpC16: C16EnoylCoAMAT <=> C14AcylCoAMAT + AcetylCoAMAT + NADHMAT
   modifiers: C14EnoylCoAMAT (lowers the rate), C12EnoylCoAMAT (lowers the rate), C10EnoylCoAMAT (lowers the rate), C8EnoylCoAMAT (lowers the rate), NADtMAT (raises the rate), CoAMAT (raises the rate), C16AcylCoAMAT (lowers the rate), C12AcylCoAMAT (lowers the rate), C10AcylCoAMAT (lowers the rate), C8AcylCoAMAT (lowers the rate), C6AcylCoAMAT (lowers the rate), C4AcetoacylCoAMAT (lowers the rate), AcetylCoAMAT, C14AcylCoAMAT, C16EnoylCoAMAT, NADHMAT
   rate = VMAT * function_4_vmtpC16_1(AcetylCoAMAT, C10AcylCoAMAT, C10EnoylCoAMAT, C12AcylCoAMAT, C12EnoylCoAMAT, C14AcylCoAMAT, C14EnoylCoAMAT, C16AcylCoAMAT, C16EnoylCoAMAT, C4AcetoacylCoAMAT, C6AcylCoAMAT, C8AcylCoAMAT, C8EnoylCoAMAT, CoAMAT, Keqmtp, KicrotC4AcetoacylCoA, KmmtpAcetylCoAMAT, KmmtpC10AcylCoAMAT, KmmtpC10EnoylCoAMAT, KmmtpC12AcylCoAMAT, KmmtpC12EnoylCoAMAT, KmmtpC14AcylCoAMAT, KmmtpC14EnoylCoAMAT, KmmtpC16AcylCoAMAT, KmmtpC16EnoylCoAMAT, KmmtpC6AcylCoAMAT, KmmtpC8AcylCoAMAT, KmmtpC8EnoylCoAMAT, KmmtpCoAMAT, KmmtpNADHMAT, KmmtpNADMAT, NADHMAT, NADtMAT, VMAT, Vmtp, sfmtpC16)
   with sfmtpC16 = 1
31. vmtpC14: C14EnoylCoAMAT <=> C12AcylCoAMAT + AcetylCoAMAT + NADHMAT
   modifiers: C16EnoylCoAMAT (lowers the rate), C12EnoylCoAMAT (lowers the rate), C10EnoylCoAMAT (lowers the rate), C8EnoylCoAMAT (lowers the rate), NADtMAT (raises the rate), CoAMAT (raises the rate), C16AcylCoAMAT (lowers the rate), C14AcylCoAMAT (lowers the rate), C10AcylCoAMAT (lowers the rate), C8AcylCoAMAT (lowers the rate), C6AcylCoAMAT (lowers the rate), C4AcetoacylCoAMAT (lowers the rate), AcetylCoAMAT, C12AcylCoAMAT, C14EnoylCoAMAT, NADHMAT
   rate = VMAT * function_4_vmtpC14_1(AcetylCoAMAT, C10AcylCoAMAT, C10EnoylCoAMAT, C12AcylCoAMAT, C12EnoylCoAMAT, C14AcylCoAMAT, C14EnoylCoAMAT, C16AcylCoAMAT, C16EnoylCoAMAT, C4AcetoacylCoAMAT, C6AcylCoAMAT, C8AcylCoAMAT, C8EnoylCoAMAT, CoAMAT, Keqmtp, KicrotC4AcetoacylCoA, KmmtpAcetylCoAMAT, KmmtpC10AcylCoAMAT, KmmtpC10EnoylCoAMAT, KmmtpC12AcylCoAMAT, KmmtpC12EnoylCoAMAT, KmmtpC14AcylCoAMAT, KmmtpC14EnoylCoAMAT, KmmtpC16AcylCoAMAT, KmmtpC16EnoylCoAMAT, KmmtpC6AcylCoAMAT, KmmtpC8AcylCoAMAT, KmmtpC8EnoylCoAMAT, KmmtpCoAMAT, KmmtpNADHMAT, KmmtpNADMAT, NADHMAT, NADtMAT, VMAT, Vmtp, sfmtpC14)
   with sfmtpC14 = 0.9
32. vmtpC12: C12EnoylCoAMAT <=> C10AcylCoAMAT + AcetylCoAMAT + NADHMAT
   modifiers: C16EnoylCoAMAT (lowers the rate), C14EnoylCoAMAT (lowers the rate), C10EnoylCoAMAT (lowers the rate), C8EnoylCoAMAT (lowers the rate), NADtMAT (raises the rate), CoAMAT (raises the rate), C16AcylCoAMAT (lowers the rate), C14AcylCoAMAT (lowers the rate), C12AcylCoAMAT (lowers the rate), C8AcylCoAMAT (lowers the rate), C6AcylCoAMAT (lowers the rate), C4AcetoacylCoAMAT (lowers the rate), AcetylCoAMAT, C10AcylCoAMAT, C12EnoylCoAMAT, NADHMAT
   rate = VMAT * function_4_vmtpC12_1(AcetylCoAMAT, C10AcylCoAMAT, C10EnoylCoAMAT, C12AcylCoAMAT, C12EnoylCoAMAT, C14AcylCoAMAT, C14EnoylCoAMAT, C16AcylCoAMAT, C16EnoylCoAMAT, C4AcetoacylCoAMAT, C6AcylCoAMAT, C8AcylCoAMAT, C8EnoylCoAMAT, CoAMAT, Keqmtp, KicrotC4AcetoacylCoA, KmmtpAcetylCoAMAT, KmmtpC10AcylCoAMAT, KmmtpC10EnoylCoAMAT, KmmtpC12AcylCoAMAT, KmmtpC12EnoylCoAMAT, KmmtpC14AcylCoAMAT, KmmtpC14EnoylCoAMAT, KmmtpC16AcylCoAMAT, KmmtpC16EnoylCoAMAT, KmmtpC6AcylCoAMAT, KmmtpC8AcylCoAMAT, KmmtpC8EnoylCoAMAT, KmmtpCoAMAT, KmmtpNADHMAT, KmmtpNADMAT, NADHMAT, NADtMAT, VMAT, Vmtp, sfmtpC12)
   with sfmtpC12 = 0.81
33. vmtpC10: C10EnoylCoAMAT <=> C8AcylCoAMAT + AcetylCoAMAT + NADHMAT
   modifiers: C16EnoylCoAMAT (lowers the rate), C14EnoylCoAMAT (lowers the rate), C12EnoylCoAMAT (lowers the rate), C8EnoylCoAMAT (lowers the rate), NADtMAT (raises the rate), CoAMAT (raises the rate), C16AcylCoAMAT (lowers the rate), C14AcylCoAMAT (lowers the rate), C12AcylCoAMAT (lowers the rate), C10AcylCoAMAT (lowers the rate), C6AcylCoAMAT (lowers the rate), C4AcetoacylCoAMAT (lowers the rate), AcetylCoAMAT, C10EnoylCoAMAT, C8AcylCoAMAT, NADHMAT
   rate = VMAT * function_4_vmtpC10_1(AcetylCoAMAT, C10AcylCoAMAT, C10EnoylCoAMAT, C12AcylCoAMAT, C12EnoylCoAMAT, C14AcylCoAMAT, C14EnoylCoAMAT, C16AcylCoAMAT, C16EnoylCoAMAT, C4AcetoacylCoAMAT, C6AcylCoAMAT, C8AcylCoAMAT, C8EnoylCoAMAT, CoAMAT, Keqmtp, KicrotC4AcetoacylCoA, KmmtpAcetylCoAMAT, KmmtpC10AcylCoAMAT, KmmtpC10EnoylCoAMAT, KmmtpC12AcylCoAMAT, KmmtpC12EnoylCoAMAT, KmmtpC14AcylCoAMAT, KmmtpC14EnoylCoAMAT, KmmtpC16AcylCoAMAT, KmmtpC16EnoylCoAMAT, KmmtpC6AcylCoAMAT, KmmtpC8AcylCoAMAT, KmmtpC8EnoylCoAMAT, KmmtpCoAMAT, KmmtpNADHMAT, KmmtpNADMAT, NADHMAT, NADtMAT, VMAT, Vmtp, sfmtpC10)
   with sfmtpC10 = 0.73
34. vmtpC8: C8EnoylCoAMAT <=> C6AcylCoAMAT + AcetylCoAMAT + NADHMAT
   modifiers: C16EnoylCoAMAT (lowers the rate), C14EnoylCoAMAT (lowers the rate), C12EnoylCoAMAT (lowers the rate), C10EnoylCoAMAT (lowers the rate), NADtMAT (raises the rate), CoAMAT (raises the rate), C16AcylCoAMAT (lowers the rate), C14AcylCoAMAT (lowers the rate), C12AcylCoAMAT (lowers the rate), C10AcylCoAMAT (lowers the rate), C8AcylCoAMAT (lowers the rate), C4AcetoacylCoAMAT (lowers the rate), AcetylCoAMAT, C6AcylCoAMAT, C8EnoylCoAMAT, NADHMAT
   rate = VMAT * function_4_vmtpC8_1(AcetylCoAMAT, C10AcylCoAMAT, C10EnoylCoAMAT, C12AcylCoAMAT, C12EnoylCoAMAT, C14AcylCoAMAT, C14EnoylCoAMAT, C16AcylCoAMAT, C16EnoylCoAMAT, C4AcetoacylCoAMAT, C6AcylCoAMAT, C8AcylCoAMAT, C8EnoylCoAMAT, CoAMAT, Keqmtp, KicrotC4AcetoacylCoA, KmmtpAcetylCoAMAT, KmmtpC10AcylCoAMAT, KmmtpC10EnoylCoAMAT, KmmtpC12AcylCoAMAT, KmmtpC12EnoylCoAMAT, KmmtpC14AcylCoAMAT, KmmtpC14EnoylCoAMAT, KmmtpC16AcylCoAMAT, KmmtpC16EnoylCoAMAT, KmmtpC6AcylCoAMAT, KmmtpC8AcylCoAMAT, KmmtpC8EnoylCoAMAT, KmmtpCoAMAT, KmmtpNADHMAT, KmmtpNADMAT, NADHMAT, NADtMAT, VMAT, Vmtp, sfmtpC8)
   with sfmtpC8 = 0.34
35. vacesink: AcetylCoAMAT => (nothing)
   modifier: AcetylCoAMAT
   rate = VMAT * function_4_vacesink_1(AcetylCoAMAT, K1acesink, Ksacesink, VMAT)
   with K1acesink = 30, Ksacesink = 6e+06
36. vcrmsC6: C6EnoylCoAMAT + NAD <=> C6KetoacylCoAMAT + NADHMAT
   modifiers: C4AcetoacylCoAMAT (lowers the rate), C4EnoylCoAMAT (lowers the rate), C6EnoylCoAMAT, NAD, C6KetoacylCoAMAT, NADHMAT
   rate = VMAT * CRMS_C6(sfcrotC6, Vcrot, sfmschadC6, Vmschad, C6EnoylCoAMAT, species_1, KmcrotC6EnoylCoAMAT, KmmschadC6HydroxyacylCoAMAT, KmmschadNADMAT, C6KetoacylCoAMAT, NADHMAT, Keqcrot, Keqmschad, KmmschadC6KetoacylCoAMAT, C4AcetoacylCoAMAT, KmmschadC4AcetoacylCoAMAT, KmmschadNADHMAT, C4EnoylCoAMAT, KmcrotC4EnoylCoAMAT, KicrotC4AcetoacylCoA, VMAT)
   with sfcrotC6 = 0.83, sfmschadC6 = 1
37. vcrmsC4: C4EnoylCoAMAT + NAD <=> C4AcetoacylCoAMAT + NADHMAT
   modifiers: C6KetoacylCoAMAT (lowers the rate), C6EnoylCoAMAT (lowers the rate), C4EnoylCoAMAT, NAD, C4AcetoacylCoAMAT, NADHMAT
   rate = VMAT * CRMS_C4(sfcrotC4, Vcrot, sfmschadC4, Vmschad, C4EnoylCoAMAT, species_1, KmcrotC4EnoylCoAMAT, KmmschadC4HydroxyacylCoAMAT, KmmschadNADMAT, C4AcetoacylCoAMAT, NADHMAT, Keqcrot, Keqmschad, KmmschadC4AcetoacylCoAMAT, C6KetoacylCoAMAT, KmmschadC6KetoacylCoAMAT, KmmschadNADHMAT, C6EnoylCoAMAT, KmcrotC6EnoylCoAMAT, KicrotC4AcetoacylCoA, VMAT)
   with sfcrotC4 = 1, sfmschadC4 = 0.67

Rules and equations
- C16AcylCoACYT = 26.8 * 2.71828^((-0.18) * time)
- CoAMAT = CoAMATt - (C16AcylCoAMAT + C16EnoylCoAMAT + C16HydroxyacylCoAMAT + C16KetoacylCoAMAT + C14AcylCoAMAT + C14EnoylCoAMAT + C14HydroxyacylCoAMAT + C14KetoacylCoAMAT + C12AcylCoAMAT + C12EnoylCoAMAT + C12HydroxyacylCoAMAT + C12KetoacylCoAMAT + C10AcylCoAMAT + C10EnoylCoAMAT + C10HydroxyacylCoAMAT + C10KetoacylCoAMAT + C8AcylCoAMAT + C8EnoylCoAMAT + C8HydroxyacylCoAMAT + C8KetoacylCoAMAT + C6AcylCoAMAT + C6EnoylCoAMAT + C6HydroxyacylCoAMAT + C6KetoacylCoAMAT + C4AcylCoAMAT + C4EnoylCoAMAT + C4HydroxyacylCoAMAT + C4AcetoacylCoAMAT + AcetylCoAMAT)

Functions
- MTP(sf, V, Kms1, Kms2, Kms3, Kms4, Kms5, Kms7, Kms8, Kmp1, Kmp2, Kmp3, Kmp4, Kmp5, Kmp6, Kmp7, Kmp8, Ki1, Keq, S1, S2, S3, S4, S5, S7, S8, P1, P2, P3, P4, P5, P6, P7, P8, I1) = sf * V * (S1 * (S7 - P7) * S8 / (Kms1 * Kms7 * Kms8) - P1 * P7 * P8 / (Kms1 * Kms7 * Kms8 * Keq)) / ((1 + S1 / Kms1 + P1 / Kmp1 + S2 / Kms2 + P2 / Kmp2 + S3 / Kms3 + P3 / Kmp3 + S4 / Kms4 + P4 / Kmp4 + S5 / Kms5 + P5 / Kmp5 + P6 / Kmp6 + I1 / Ki1) * (1 + (S7 - P7) / Kms7 + P7 / Kmp7) * (1 + S8 / Kms8 + P8 / Kmp8))
- MCKATB(sf, V, Kms1, Kms2, Kms3, Kms4, Kms5, Kms6, Kms7, Kms8, Kmp1, Kmp2, Kmp3, Kmp4, Kmp5, Kmp6, Kmp7, Kmp8, Keq, S1, S2, S3, S4, S5, S6, S7, S8, P1, P2, P3, P4, P5, P6, P7, P8) = sf * V * (S1 * S8 / (Kms1 * Kms8) - P8 * P8 / (Kms1 * Kms8 * Keq)) / ((1 + S1 / Kms1 + P1 / Kmp1 + S2 / Kms2 + P2 / Kmp2 + S3 / Kms3 + P3 / Kmp3 + S4 / Kms4 + P4 / Kmp4 + S5 / Kms5 + P5 / Kmp5 + S6 / Kms6 + P6 / Kmp6 + S7 / Kms7 + P7 / Kmp7 + P8 / Kmp8) * (1 + S8 / Kms8 + P8 / Kmp8))
- MCKATA(sf, V, Kms1, Kms2, Kms3, Kms4, Kms5, Kms6, Kms7, Kms8, Kmp1, Kmp2, Kmp3, Kmp4, Kmp5, Kmp6, Kmp7, Kmp8, Keq, S1, S2, S3, S4, S5, S6, S7, S8, P1, P2, P3, P4, P5, P6, P7, P8) = sf * V * (S1 * S8 / (Kms1 * Kms8) - P1 * P8 / (Kms1 * Kms8 * Keq)) / ((1 + S1 / Kms1 + P1 / Kmp1 + S2 / Kms2 + P2 / Kmp2 + S3 / Kms3 + P3 / Kmp3 + S4 / Kms4 + P4 / Kmp4 + S5 / Kms5 + P5 / Kmp5 + S6 / Kms6 + P6 / Kmp6 + S7 / Kms7 + P7 / Kmp7 + P8 / Kmp8) * (1 + S8 / Kms8 + P8 / Kmp8))
- RES(Ks, S, K1) = Ks * (S - K1)
- SCAD(sf, V, Kms1, Kms2, Kms3, Kmp1, Kmp2, Kmp3, Keq, S1, S2, S3, P1, P2, P3) = sf * V * (S1 * (S3 - P3) / (Kms1 * Kms3) - P1 * P3 / (Kms1 * Kms3 * Keq)) / ((1 + S1 / Kms1 + P1 / Kmp1 + S2 / Kms2 + P2 / Kmp2) * (1 + (S3 - P3) / Kms3 + P3 / Kmp3))
- LCAD(sf, V, Kms1, Kms2, Kms3, Kms4, Kms5, Kms6, Kmp1, Kmp2, Kmp3, Kmp4, Kmp5, Kmp6, Keq, S1, S2, S3, S4, S5, S6, P1, P2, P3, P4, P5, P6) = sf * V * (S1 * (S6 - P6) / (Kms1 * Kms6) - P1 * P6 / (Kms1 * Kms6 * Keq)) / ((1 + S1 / Kms1 + P1 / Kmp1 + S2 / Kms2 + P2 / Kmp2 + S3 / Kms3 + P3 / Kmp3 + S4 / Kms4 + P4 / Kmp4 + S5 / Kms5 + P5 / Kmp5) * (1 + (S6 - P6) / Kms6 + P6 / Kmp6))
- CPT1(sf, V, Kms1, Kms2, Kmp1, Kmp2, Ki1, Keq, S1, S2, P1, P2, I1, n) = sf * V * (S1 * S2 / (Kms1 * Kms2) - P1 * P2 / (Kms1 * Kms2 * Keq)) / ((1 + S1 / Kms1 + P1 / Kmp1 + (I1 / Ki1)^n) * (1 + S2 / Kms2 + P2 / Kmp2))
- VLCAD(sf, V, Kms1, Kms2, Kms3, Kms4, Kmp1, Kmp2, Kmp3, Kmp4, Keq, S1, S2, S3, S4, P1, P2, P3, P4) = sf * V * (S1 * (S4 - P4) / (Kms1 * Kms4) - P1 * P4 / (Kms1 * Kms4 * Keq)) / ((1 + S1 / Kms1 + P1 / Kmp1 + S2 / Kms2 + P2 / Kmp2 + S3 / Kms3 + P3 / Kmp3) * (1 + (S4 - P4) / Kms4 + P4 / Kmp4))
- CPT2(sf, V, Kms1, Kms2, Kms3, Kms4, Kms5, Kms6, Kms7, Kms8, Kmp1, Kmp2, Kmp3, Kmp4, Kmp5, Kmp6, Kmp7, Kmp8, Keq, S1, S2, S3, S4, S5, S6, S7, S8, P1, P2, P3, P4, P5, P6, P7, P8) = sf * V * (S1 * S8 / (Kms1 * Kms8) - P1 * P8 / (Kms1 * Kms8 * Keq)) / ((1 + S1 / Kms1 + P1 / Kmp1 + S2 / Kms2 + P2 / Kmp2 + S3 / Kms3 + P3 / Kmp3 + S4 / Kms4 + P4 / Kmp4 + S5 / Kms5 + P5 / Kmp5 + S6 / Kms6 + P6 / Kmp6 + S7 / Kms7 + P7 / Kmp7) * (1 + S8 / Kms8 + P8 / Kmp8))
- MCAD(sf, V, Kms1, Kms2, Kms3, Kms4, Kms5, Kms6, Kmp1, Kmp2, Kmp3, Kmp4, Kmp5, Kmp6, Keq, S1, S2, S3, S4, S5, S6, P1, P2, P3, P4, P5, P6) = sf * V * (S1 * (S6 - P6) / (Kms1 * Kms6) - P1 * P6 / (Kms1 * Kms6 * Keq)) / ((1 + S1 / Kms1 + P1 / Kmp1 + S2 / Kms2 + P2 / Kmp2 + S3 / Kms3 + P3 / Kmp3 + S4 / Kms4 + P4 / Kmp4 + S5 / Kms5 + P5 / Kmp5) * (1 + (S6 - P6) / Kms6 + P6 / Kmp6))
- function_4_vcpt1C16_1(C16AcylCarCYT, C16AcylCoACYT, CarCYT, CoACYT, Keqcpt1, Kicpt1MalCoACYT, Kmcpt1C16AcylCarCYT, Kmcpt1C16AcylCoACYT, Kmcpt1CarCYT, Kmcpt1CoACYT, MalCoACYT, VCYT, Vcpt1, ncpt1, sfcpt1C16) = CPT1(sfcpt1C16, Vcpt1, Kmcpt1C16AcylCoACYT, Kmcpt1CarCYT, Kmcpt1C16AcylCarCYT, Kmcpt1CoACYT, Kicpt1MalCoACYT, Keqcpt1, C16AcylCoACYT, CarCYT, C16AcylCarCYT, CoACYT, MalCoACYT, ncpt1) / VCYT
- function_4_vcactC16_1(C16AcylCarCYT, C16AcylCarMAT, CarCYT, CarMAT, Keqcact, KicactC16AcylCarCYT, KicactCarCYT, KmcactC16AcylCarCYT, KmcactC16AcylCarMAT, KmcactCarCYT, KmcactCarMAT, Vfcact, Vrcact) = Vfcact * (C16AcylCarCYT * CarMAT - C16AcylCarMAT * CarCYT / Keqcact) / (C16AcylCarCYT * CarMAT + KmcactCarMAT * C16AcylCarCYT + KmcactC16AcylCarCYT * CarMAT * (1 + CarCYT / KicactCarCYT) + Vfcact / (Vrcact * Keqcact) * (KmcactCarCYT * C16AcylCarMAT * (1 + C16AcylCarCYT / KicactC16AcylCarCYT) + CarCYT * (KmcactC16AcylCarMAT + C16AcylCarMAT)))
- function_4_vcactC14_1(C14AcylCarCYT, C14AcylCarMAT, CarCYT, CarMAT, Keqcact, KicactC14AcylCarCYT, KicactCarCYT, KmcactC14AcylCarCYT, KmcactC14AcylCarMAT, KmcactCarCYT, KmcactCarMAT, Vfcact, Vrcact) = Vfcact * (C14AcylCarCYT * CarMAT - C14AcylCarMAT * CarCYT / Keqcact) / (C14AcylCarCYT * CarMAT + KmcactCarMAT * C14AcylCarCYT + KmcactC14AcylCarCYT * CarMAT * (1 + CarCYT / KicactCarCYT) + Vfcact / (Vrcact * Keqcact) * (KmcactCarCYT * C14AcylCarMAT * (1 + C14AcylCarCYT / KicactC14AcylCarCYT) + CarCYT * (KmcactC14AcylCarMAT + C14AcylCarMAT)))
- function_4_vcactC12_1(C12AcylCarCYT, C12AcylCarMAT, CarCYT, CarMAT, Keqcact, KicactC12AcylCarCYT, KicactCarCYT, KmcactC12AcylCarCYT, KmcactC12AcylCarMAT, KmcactCarCYT, KmcactCarMAT, Vfcact, Vrcact) = Vfcact * (C12AcylCarCYT * CarMAT - C12AcylCarMAT * CarCYT / Keqcact) / (C12AcylCarCYT * CarMAT + KmcactCarMAT * C12AcylCarCYT + KmcactC12AcylCarCYT * CarMAT * (1 + CarCYT / KicactCarCYT) + Vfcact / (Vrcact * Keqcact) * (KmcactCarCYT * C12AcylCarMAT * (1 + C12AcylCarCYT / KicactC12AcylCarCYT) + CarCYT * (KmcactC12AcylCarMAT + C12AcylCarMAT)))
- function_4_vcactC10_1(C10AcylCarCYT, C10AcylCarMAT, CarCYT, CarMAT, Keqcact, KicactC10AcylCarCYT, KicactCarCYT, KmcactC10AcylCarCYT, KmcactC10AcylCarMAT, KmcactCarCYT, KmcactCarMAT, Vfcact, Vrcact) = Vfcact * (C10AcylCarCYT * CarMAT - C10AcylCarMAT * CarCYT / Keqcact) / (C10AcylCarCYT * CarMAT + KmcactCarMAT * C10AcylCarCYT + KmcactC10AcylCarCYT * CarMAT * (1 + CarCYT / KicactCarCYT) + Vfcact / (Vrcact * Keqcact) * (KmcactCarCYT * C10AcylCarMAT * (1 + C10AcylCarCYT / KicactC10AcylCarCYT) + CarCYT * (KmcactC10AcylCarMAT + C10AcylCarMAT)))
- function_4_vcactC8_1(C8AcylCarCYT, C8AcylCarMAT, CarCYT, CarMAT, Keqcact, KicactC8AcylCarCYT, KicactCarCYT, KmcactC8AcylCarCYT, KmcactC8AcylCarMAT, KmcactCarCYT, KmcactCarMAT, Vfcact, Vrcact) = Vfcact * (C8AcylCarCYT * CarMAT - C8AcylCarMAT * CarCYT / Keqcact) / (C8AcylCarCYT * CarMAT + KmcactCarMAT * C8AcylCarCYT + KmcactC8AcylCarCYT * CarMAT * (1 + CarCYT / KicactCarCYT) + Vfcact / (Vrcact * Keqcact) * (KmcactCarCYT * C8AcylCarMAT * (1 + C8AcylCarCYT / KicactC8AcylCarCYT) + CarCYT * (KmcactC8AcylCarMAT + C8AcylCarMAT)))
- function_4_vcactC6_1(C6AcylCarCYT, C6AcylCarMAT, CarCYT, CarMAT, Keqcact, KicactC6AcylCarCYT, KicactCarCYT, KmcactC6AcylCarCYT, KmcactC6AcylCarMAT, KmcactCarCYT, KmcactCarMAT, Vfcact, Vrcact) = Vfcact * (C6AcylCarCYT * CarMAT - C6AcylCarMAT * CarCYT / Keqcact) / (C6AcylCarCYT * CarMAT + KmcactCarMAT * C6AcylCarCYT + KmcactC6AcylCarCYT * CarMAT * (1 + CarCYT / KicactCarCYT) + Vfcact / (Vrcact * Keqcact) * (KmcactCarCYT * C6AcylCarMAT * (1 + C6AcylCarCYT / KicactC6AcylCarCYT) + CarCYT * (KmcactC6AcylCarMAT + C6AcylCarMAT)))
- function_4_vcactC4_1(C4AcylCarCYT, C4AcylCarMAT, CarCYT, CarMAT, Keqcact, KicactC4AcylCarCYT, KicactCarCYT, KmcactC4AcylCarCYT, KmcactC4AcylCarMAT, KmcactCarCYT, KmcactCarMAT, Vfcact, Vrcact) = Vfcact * (C4AcylCarCYT * CarMAT - C4AcylCarMAT * CarCYT / Keqcact) / (C4AcylCarCYT * CarMAT + KmcactCarMAT * C4AcylCarCYT + KmcactC4AcylCarCYT * CarMAT * (1 + CarCYT / KicactCarCYT) + Vfcact / (Vrcact * Keqcact) * (KmcactCarCYT * C4AcylCarMAT * (1 + C4AcylCarCYT / KicactC4AcylCarCYT) + CarCYT * (KmcactC4AcylCarMAT + C4AcylCarMAT)))
- function_4_vcpt2C16_1(C10AcylCarMAT, C10AcylCoAMAT, C12AcylCarMAT, C12AcylCoAMAT, C14AcylCarMAT, C14AcylCoAMAT, C16AcylCarMAT, C16AcylCoAMAT, C4AcylCarMAT, C4AcylCoAMAT, C6AcylCarMAT, C6AcylCoAMAT, C8AcylCarMAT, C8AcylCoAMAT, CarMAT, CoAMAT, Keqcpt2, Kmcpt2C10AcylCarMAT, Kmcpt2C10AcylCoAMAT, Kmcpt2C12AcylCarMAT, Kmcpt2C12AcylCoAMAT, Kmcpt2C14AcylCarMAT, Kmcpt2C14AcylCoAMAT, Kmcpt2C16AcylCarMAT, Kmcpt2C16AcylCoAMAT, Kmcpt2C4AcylCarMAT, Kmcpt2C4AcylCoAMAT, Kmcpt2C6AcylCarMAT, Kmcpt2C6AcylCoAMAT, Kmcpt2C8AcylCarMAT, Kmcpt2C8AcylCoAMAT, Kmcpt2CarMAT, Kmcpt2CoAMAT, VMAT, Vcpt2, sfcpt2C16) = CPT2(sfcpt2C16, Vcpt2, Kmcpt2C16AcylCarMAT, Kmcpt2C14AcylCarMAT, Kmcpt2C12AcylCarMAT, Kmcpt2C10AcylCarMAT, Kmcpt2C8AcylCarMAT, Kmcpt2C6AcylCarMAT, Kmcpt2C4AcylCarMAT, Kmcpt2CoAMAT, Kmcpt2C16AcylCoAMAT, Kmcpt2C14AcylCoAMAT, Kmcpt2C12AcylCoAMAT, Kmcpt2C10AcylCoAMAT, Kmcpt2C8AcylCoAMAT, Kmcpt2C6AcylCoAMAT, Kmcpt2C4AcylCoAMAT, Kmcpt2CarMAT, Keqcpt2, C16AcylCarMAT, C14AcylCarMAT, C12AcylCarMAT, C10AcylCarMAT, C8AcylCarMAT, C6AcylCarMAT, C4AcylCarMAT, CoAMAT, C16AcylCoAMAT, C14AcylCoAMAT, C12AcylCoAMAT, C10AcylCoAMAT, C8AcylCoAMAT, C6AcylCoAMAT, C4AcylCoAMAT, CarMAT) / VMAT
- function_4_vcpt2C14_1(C10AcylCarMAT, C10AcylCoAMAT, C12AcylCarMAT, C12AcylCoAMAT, C14AcylCarMAT, C14AcylCoAMAT, C16AcylCarMAT, C16AcylCoAMAT, C4AcylCarMAT, C4AcylCoAMAT, C6AcylCarMAT, C6AcylCoAMAT, C8AcylCarMAT, C8AcylCoAMAT, CarMAT, CoAMAT, Keqcpt2, Kmcpt2C10AcylCarMAT, Kmcpt2C10AcylCoAMAT, Kmcpt2C12AcylCarMAT, Kmcpt2C12AcylCoAMAT, Kmcpt2C14AcylCarMAT, Kmcpt2C14AcylCoAMAT, Kmcpt2C16AcylCarMAT, Kmcpt2C16AcylCoAMAT, Kmcpt2C4AcylCoAMAT, Kmcpt2C6AcylCarMAT, Kmcpt2C6AcylCoAMAT, Kmcpt2C8AcylCarMAT, Kmcpt2C8AcylCoAMAT, Kmcpt2CarMAT, Kmcpt2CoAMAT, VMAT, Vcpt2, sfcpt2C14) = CPT2(sfcpt2C14, Vcpt2, Kmcpt2C14AcylCarMAT, Kmcpt2C16AcylCarMAT, Kmcpt2C12AcylCarMAT, Kmcpt2C10AcylCarMAT, Kmcpt2C8AcylCarMAT, Kmcpt2C6AcylCarMAT, Kmcpt2C4AcylCoAMAT, Kmcpt2CoAMAT, Kmcpt2C14AcylCoAMAT, Kmcpt2C16AcylCoAMAT, Kmcpt2C12AcylCoAMAT, Kmcpt2C10AcylCoAMAT, Kmcpt2C8AcylCoAMAT, Kmcpt2C6AcylCoAMAT, Kmcpt2C4AcylCoAMAT, Kmcpt2CarMAT, Keqcpt2, C14AcylCarMAT, C16AcylCarMAT, C12AcylCarMAT, C10AcylCarMAT, C8AcylCarMAT, C6AcylCarMAT, C4AcylCarMAT, CoAMAT, C14AcylCoAMAT, C16AcylCoAMAT, C12AcylCoAMAT, C10AcylCoAMAT, C8AcylCoAMAT, C6AcylCoAMAT, C4AcylCoAMAT, CarMAT) / VMAT
- function_4_vcpt2C12_1(C10AcylCarMAT, C10AcylCoAMAT, C12AcylCarMAT, C12AcylCoAMAT, C14AcylCarMAT, C14AcylCoAMAT, C16AcylCarMAT, C16AcylCoAMAT, C4AcylCarMAT, C4AcylCoAMAT, C6AcylCarMAT, C6AcylCoAMAT, C8AcylCarMAT, C8AcylCoAMAT, CarMAT, CoAMAT, Keqcpt2, Kmcpt2C10AcylCarMAT, Kmcpt2C10AcylCoAMAT, Kmcpt2C12AcylCarMAT, Kmcpt2C12AcylCoAMAT, Kmcpt2C14AcylCarMAT, Kmcpt2C14AcylCoAMAT, Kmcpt2C16AcylCarMAT, Kmcpt2C16AcylCoAMAT, Kmcpt2C4AcylCarMAT, Kmcpt2C4AcylCoAMAT, Kmcpt2C6AcylCarMAT, Kmcpt2C6AcylCoAMAT, Kmcpt2C8AcylCarMAT, Kmcpt2C8AcylCoAMAT, Kmcpt2CarMAT, Kmcpt2CoAMAT, VMAT, Vcpt2, sfcpt2C12) = CPT2(sfcpt2C12, Vcpt2, Kmcpt2C12AcylCarMAT, Kmcpt2C16AcylCarMAT, Kmcpt2C14AcylCarMAT, Kmcpt2C10AcylCarMAT, Kmcpt2C8AcylCarMAT, Kmcpt2C6AcylCarMAT, Kmcpt2C4AcylCarMAT, Kmcpt2CoAMAT, Kmcpt2C12AcylCoAMAT, Kmcpt2C16AcylCoAMAT, Kmcpt2C14AcylCoAMAT, Kmcpt2C10AcylCoAMAT, Kmcpt2C8AcylCoAMAT, Kmcpt2C6AcylCoAMAT, Kmcpt2C4AcylCoAMAT, Kmcpt2CarMAT, Keqcpt2, C12AcylCarMAT, C16AcylCarMAT, C14AcylCarMAT, C10AcylCarMAT, C8AcylCarMAT, C6AcylCarMAT, C4AcylCarMAT, CoAMAT, C12AcylCoAMAT, C16AcylCoAMAT, C14AcylCoAMAT, C10AcylCoAMAT, C8AcylCoAMAT, C6AcylCoAMAT, C4AcylCoAMAT, CarMAT) / VMAT
- function_4_vcpt2C10_1(C10AcylCarMAT, C10AcylCoAMAT, C12AcylCarMAT, C12AcylCoAMAT, C14AcylCarMAT, C14AcylCoAMAT, C16AcylCarMAT, C16AcylCoAMAT, C4AcylCarMAT, C4AcylCoAMAT, C6AcylCarMAT, C6AcylCoAMAT, C8AcylCarMAT, C8AcylCoAMAT, CarMAT, CoAMAT, Keqcpt2, Kmcpt2C10AcylCarMAT, Kmcpt2C10AcylCoAMAT, Kmcpt2C12AcylCarMAT, Kmcpt2C12AcylCoAMAT, Kmcpt2C14AcylCarMAT, Kmcpt2C14AcylCoAMAT, Kmcpt2C16AcylCarMAT, Kmcpt2C16AcylCoAMAT, Kmcpt2C4AcylCarMAT, Kmcpt2C4AcylCoAMAT, Kmcpt2C6AcylCarMAT, Kmcpt2C6AcylCoAMAT, Kmcpt2C8AcylCarMAT, Kmcpt2C8AcylCoAMAT, Kmcpt2CarMAT, Kmcpt2CoAMAT, VMAT, Vcpt2, sfcpt2C10) = CPT2(sfcpt2C10, Vcpt2, Kmcpt2C10AcylCarMAT, Kmcpt2C16AcylCarMAT, Kmcpt2C14AcylCarMAT, Kmcpt2C12AcylCarMAT, Kmcpt2C8AcylCarMAT, Kmcpt2C6AcylCarMAT, Kmcpt2C4AcylCarMAT, Kmcpt2CoAMAT, Kmcpt2C10AcylCoAMAT, Kmcpt2C16AcylCoAMAT, Kmcpt2C14AcylCoAMAT, Kmcpt2C12AcylCoAMAT, Kmcpt2C8AcylCoAMAT, Kmcpt2C6AcylCoAMAT, Kmcpt2C4AcylCoAMAT, Kmcpt2CarMAT, Keqcpt2, C10AcylCarMAT, C16AcylCarMAT, C14AcylCarMAT, C12AcylCarMAT, C8AcylCarMAT, C6AcylCarMAT, C4AcylCarMAT, CoAMAT, C10AcylCoAMAT, C16AcylCoAMAT, C14AcylCoAMAT, C12AcylCoAMAT, C8AcylCoAMAT, C6AcylCoAMAT, C4AcylCoAMAT, CarMAT) / VMAT
- function_4_vcpt2C8_1(C10AcylCarMAT, C10AcylCoAMAT, C12AcylCarMAT, C12AcylCoAMAT, C14AcylCarMAT, C14AcylCoAMAT, C16AcylCarMAT, C16AcylCoAMAT, C4AcylCarMAT, C4AcylCoAMAT, C6AcylCarMAT, C6AcylCoAMAT, C8AcylCarMAT, C8AcylCoAMAT, CarMAT, CoAMAT, Keqcpt2, Kmcpt2C10AcylCarMAT, Kmcpt2C10AcylCoAMAT, Kmcpt2C12AcylCarMAT, Kmcpt2C12AcylCoAMAT, Kmcpt2C14AcylCarMAT, Kmcpt2C14AcylCoAMAT, Kmcpt2C16AcylCarMAT, Kmcpt2C16AcylCoAMAT, Kmcpt2C4AcylCarMAT, Kmcpt2C4AcylCoAMAT, Kmcpt2C6AcylCarMAT, Kmcpt2C6AcylCoAMAT, Kmcpt2C8AcylCarMAT, Kmcpt2C8AcylCoAMAT, Kmcpt2CarMAT, Kmcpt2CoAMAT, VMAT, Vcpt2, sfcpt2C8) = CPT2(sfcpt2C8, Vcpt2, Kmcpt2C8AcylCarMAT, Kmcpt2C16AcylCarMAT, Kmcpt2C14AcylCarMAT, Kmcpt2C12AcylCarMAT, Kmcpt2C10AcylCarMAT, Kmcpt2C6AcylCarMAT, Kmcpt2C4AcylCarMAT, Kmcpt2CoAMAT, Kmcpt2C8AcylCoAMAT, Kmcpt2C16AcylCoAMAT, Kmcpt2C14AcylCoAMAT, Kmcpt2C12AcylCoAMAT, Kmcpt2C10AcylCoAMAT, Kmcpt2C6AcylCoAMAT, Kmcpt2C4AcylCoAMAT, Kmcpt2CarMAT, Keqcpt2, C8AcylCarMAT, C16AcylCarMAT, C14AcylCarMAT, C12AcylCarMAT, C10AcylCarMAT, C6AcylCarMAT, C4AcylCarMAT, CoAMAT, C8AcylCoAMAT, C16AcylCoAMAT, C14AcylCoAMAT, C12AcylCoAMAT, C10AcylCoAMAT, C6AcylCoAMAT, C4AcylCoAMAT, CarMAT) / VMAT
- function_4_vcpt2C6_1(C10AcylCarMAT, C10AcylCoAMAT, C12AcylCarMAT, C12AcylCoAMAT, C14AcylCarMAT, C14AcylCoAMAT, C16AcylCarMAT, C16AcylCoAMAT, C4AcylCarMAT, C4AcylCoAMAT, C6AcylCarMAT, C6AcylCoAMAT, C8AcylCarMAT, C8AcylCoAMAT, CarMAT, CoAMAT, Keqcpt2, Kmcpt2C10AcylCarMAT, Kmcpt2C10AcylCoAMAT, Kmcpt2C12AcylCarMAT, Kmcpt2C12AcylCoAMAT, Kmcpt2C14AcylCarMAT, Kmcpt2C14AcylCoAMAT, Kmcpt2C16AcylCarMAT, Kmcpt2C16AcylCoAMAT, Kmcpt2C4AcylCarMAT, Kmcpt2C4AcylCoAMAT, Kmcpt2C6AcylCarMAT, Kmcpt2C6AcylCoAMAT, Kmcpt2C8AcylCarMAT, Kmcpt2C8AcylCoAMAT, Kmcpt2CarMAT, Kmcpt2CoAMAT, VMAT, Vcpt2, sfcpt2C6) = CPT2(sfcpt2C6, Vcpt2, Kmcpt2C6AcylCarMAT, Kmcpt2C16AcylCarMAT, Kmcpt2C14AcylCarMAT, Kmcpt2C12AcylCarMAT, Kmcpt2C10AcylCarMAT, Kmcpt2C8AcylCarMAT, Kmcpt2C4AcylCarMAT, Kmcpt2CoAMAT, Kmcpt2C6AcylCoAMAT, Kmcpt2C16AcylCoAMAT, Kmcpt2C14AcylCoAMAT, Kmcpt2C12AcylCoAMAT, Kmcpt2C10AcylCoAMAT, Kmcpt2C8AcylCoAMAT, Kmcpt2C4AcylCoAMAT, Kmcpt2CarMAT, Keqcpt2, C6AcylCarMAT, C16AcylCarMAT, C14AcylCarMAT, C12AcylCarMAT, C10AcylCarMAT, C8AcylCarMAT, C4AcylCarMAT, CoAMAT, C6AcylCoAMAT, C16AcylCoAMAT, C14AcylCoAMAT, C12AcylCoAMAT, C10AcylCoAMAT, C8AcylCoAMAT, C4AcylCoAMAT, CarMAT) / VMAT
- function_4_vcpt2C4_1(C10AcylCarMAT, C10AcylCoAMAT, C12AcylCarMAT, C12AcylCoAMAT, C14AcylCarMAT, C14AcylCoAMAT, C16AcylCarMAT, C16AcylCoAMAT, C4AcylCarMAT, C4AcylCoAMAT, C6AcylCarMAT, C6AcylCoAMAT, C8AcylCarMAT, C8AcylCoAMAT, CarMAT, CoAMAT, Keqcpt2, Kmcpt2C10AcylCarMAT, Kmcpt2C10AcylCoAMAT, Kmcpt2C12AcylCarMAT, Kmcpt2C12AcylCoAMAT, Kmcpt2C14AcylCarMAT, Kmcpt2C14AcylCoAMAT, Kmcpt2C16AcylCarMAT, Kmcpt2C16AcylCoAMAT, Kmcpt2C4AcylCarMAT, Kmcpt2C4AcylCoAMAT, Kmcpt2C6AcylCarMAT, Kmcpt2C6AcylCoAMAT, Kmcpt2C8AcylCarMAT, Kmcpt2C8AcylCoAMAT, Kmcpt2CarMAT, Kmcpt2CoAMAT, VMAT, Vcpt2, sfcpt2C4) = CPT2(sfcpt2C4, Vcpt2, Kmcpt2C4AcylCarMAT, Kmcpt2C16AcylCarMAT, Kmcpt2C14AcylCarMAT, Kmcpt2C12AcylCarMAT, Kmcpt2C10AcylCarMAT, Kmcpt2C8AcylCarMAT, Kmcpt2C6AcylCarMAT, Kmcpt2CoAMAT, Kmcpt2C4AcylCoAMAT, Kmcpt2C16AcylCoAMAT, Kmcpt2C14AcylCoAMAT, Kmcpt2C12AcylCoAMAT, Kmcpt2C10AcylCoAMAT, Kmcpt2C8AcylCoAMAT, Kmcpt2C6AcylCoAMAT, Kmcpt2CarMAT, Keqcpt2, C4AcylCarMAT, C16AcylCarMAT, C14AcylCarMAT, C12AcylCarMAT, C10AcylCarMAT, C8AcylCarMAT, C6AcylCarMAT, CoAMAT, C4AcylCoAMAT, C16AcylCoAMAT, C14AcylCoAMAT, C12AcylCoAMAT, C10AcylCoAMAT, C8AcylCoAMAT, C6AcylCoAMAT, CarMAT) / VMAT